THBS3 protein (gene THBS3, UniProt A6QQT1, BMDBP02729)

Organism: Bos taurus
Type: enzyme
General function: Involved in calcium ion binding

Associated metabolites:
Calcium